HET0016
Homo sapiens, Comparative Toxicogenomics Database, MeSH C000708209

HET0016 results in decreased activity of protein:
- CYP2C9, CYP2D6, CYP3A4 (PMID 11375247)

HET0016 results in decreased expression of mRNA:
- CYP4A11 (PMID 26558470)

HET0016 results in decreased expression of protein:
- CYP4A11 (PMID 26558470)

Interactions in context:
- HET0016 inhibits the reaction [CYP4Z1 protein results in decreased abundance of lauric acid] (PMID 22841774)
- HET0016 inhibits the reaction [CYP4Z1 protein results in decreased abundance of Myristic Acid] (PMID 22841774)
- HET0016 inhibits the reaction [CYP4Z1 protein results in increased abundance of 20-hydroxy-5,8,11,14-eicosatetraenoic acid] (PMID 22841774)
- HET0016 inhibits the reaction [CYP4Z1 protein results in increased expression of TIMP2 mRNA] (PMID 22841774)
- HET0016 inhibits the reaction [CYP4Z1 protein results in increased expression of VEGFA mRNA] (PMID 22841774)

Effects on cell and tissue processes:
- HET0016 inhibits the reaction [Cisplatin results in increased lactate dehydrogenase activity], in Kidney Tubules, Proximal, Epithelial Cells, Cell Line (PMID 26558470)
